Increased, hippocampal hyperdepolarization
Key event 1362, AOP-Wiki

Level of organisation: Molecular
Upstream events: Activated, membrane depolarization
Downstream events: Increase, seizure; Increased, seizure

Part of:
- Molecular events lead to epilepsy (AOP 215, as adverse outcome)
- presynaptic neuron 1 activation to epilepsy (AOP 230, as key event)
- presynaptic neuron 2 repression to epilepsy (AOP 231, as key event)